EC 2.7.11.11: cAMP-dependent protein kinase (BRENDA) (part 3 of 9)

Protein in Mus musculus: Prkaca (P05132) [Boeckmann 2003, Yang 2004, Wu 2005, Ung 2006, Gerlits 2014, Coover 2016, Srivastava 2014]; Prkacb (P68181) [Chrivia 1988, Howard 1991, Shuntoh 1992, Uhler 1986]; 2 types of PKA [Constantinescu 2004]; studied in [Iyer 2005, Akamine 2003, Zhang 2004, Kim 2005, Schauble 2007, Jin 2007, Yang 2008, Mukai 2008, Du 2008, Petersen 2008, Kaneto 2008, Funderud 2009, Matsumoto 2010, Guo 2012, Papa 2010, Bastidas 2012, Nedvetsky 2016, Bockus 2015, Kivi 2013, Kivi 2014]; pregnant female and male NMRI mice [Sedej 2005]; FVB/N mice [Scholten 2007]; C57/BL6 mice [Ren 2006]; PRKACA (P17612) [Wu 2019]; Prkaca (P05132), Prkacb (P68181) (Prkaca (P05132): cAMP-dependent protein kinase catalytic subunit alpha; Prkacb (P68181): cAMP-dependent protein kinase catalytic subunit beta) [Soberg 2017]
Reaction and mechanism in Mus musculus: ATP + a [protein]-(L-serine/L-threonine) = ADP + a [protein]-(L-serine/L-threonine) phosphate (active site residues and structure, mechanism of ligand binding and ligand-induced conformational changes) [Akamine 2003]; ATP + a [protein]-(L-serine/L-threonine) = ADP + a [protein]-(L-serine/L-threonine) phosphate (catalytic mechanism, active site structure, Tyr204 is required and involved in the hydrophobic network, substrate-induced interaction of Tyr204 and Asp166, overview) [Yang 2004]; ATP + a [protein]-(L-serine/L-threonine) = ADP + a [protein]-(L-serine/L-threonine) phosphate (substrate binding site structure involving E230, the electrostatic surface is important for substrate binding and catalysis, and also for the mechanism of closing the active site cleft of subunit C, conformation and mechanism, overview, the catalytic loop consists of residues Arg165-Asn171) [Wu 2005]; ATP + a [protein]-(L-serine/L-threonine) = ADP + a [protein]-(L-serine/L-threonine) phosphate (phosphoryltransfer mechanism, substrate-binding site structure, the phosphorylated Thr197 in the catalytic subunit of cAMP-dependent protein is essential for activity, overview) [Jin 2007]
Natural substrates and products in Mus musculus: ATP + CRE-binding protein -> ADP + CRE-binding phosphoprotein (i.e. CREB, a transcription factor, activition by type I PKA) [Constantinescu 2004]; ATP + CREB-binding protein -> ADP + CREB-binding phosphoprotein (i.e. CBP, activition by type II PKA) [Constantinescu 2004]; PKA type I regulates ethanol-induced cAMP response element-mediated gene expression via activation of CREB-binding protein and inhibition of MAPK, regulation overview [Constantinescu 2004]; oestrogen-dependent increase in cAMP increases Ca2+-dependent exocytosis through protein kinase A-dependent pathway and through alternative cAMP-guanine nucleotide exchange factor GEF/Epac-dependent pathway in secretory cells [Sedej 2005]; the enzyme is involved in cyclic nucleotide signaling, overview, individually phosphorylated PKA-R isozymes are differentially targeted to distinct cellular compartments by AKAP-isozymes, providing a multifaceted platform for the kinase [Scholten 2007]; ATP + cAMP-responsive element binding protein -> ADP + phosphorylated cAMP-responsive element binding protein (the enzyme as well as GABAB receptors are involved in induction of cAMP-responsive element binding protein phosphorylation in hippocampus by gamma-hydroxybutyrate, overview) [Ren 2006]; signaling by cAMP-dependent protein kinase plays an important role in the regulation of mammalian sperm motility [Kaneto 2008]; ATP + CREB protein -> ADP + CREB phosphoprotein [Papa 2010]; ATP + NDUFS4 subunit of complex I -> ADP + phosphorylated NDUFS4 subunit of complex I (complex I is the NADH-ubiquinone oxidoreductase, E.C 1.6.5.3) [Papa 2010]; ATP + a protein -> ADP + phosphorylated protein [Nedvetsky 2016, Coover 2016, Srivastava 2014]; ATP + phosphofructokinase 2 -> ADP + phosphorylated phosphofructokinase 2 [Bockus 2015]
Substrates and products in Mus musculus: ATP + Kemptide -> ADP + phosphorylated Kemptide (LRRASLG peptides substrate; product: LRRA-phosphoserine-LG) [Iyer 2005]; the enzyme performs autophosphorylation at K72, S338, and T197 [Iyer 2005]; ATP + SP20 -> ADP + SP20 phosphate (substrate peptide, the C subunit SP20-binding residues are E203, F129, E170, E230, D166, and K168) [Akamine 2003]; the enzyme autophosphorylates at Ser10, Thr197, and Ser338 of PKA Calpha, substrate-induced conformational changes [Akamine 2003]; ATP + Kemptide -> ADP + Kemptide phosphate (LRRASLG peptide substrate) [Yang 2004]; ATP + histone IIIS -> ADP + phosphorylated histone IIIS (activity of the catalytic subunit Cgamma) [Zhang 2004]; ATP + Kemptide -> ADP + Kemptide phosphate (activity of the catalytic subunit Calpha) [Zhang 2004]; ATP + RFARKGSLREKNV -> ADP + RFARKG-phosphoserine-LREKNV (protein kinase C-derived peptide, activity of the catalytic subunit Calpha) [Zhang 2004]; ATP + RKRSRAE -> ADP + RKR-phosphoserine-RAE (cGPK-1-derived peptide, activity of the catalytic subunit Calpha) [Zhang 2004]; ATP + RKRSRKE -> ADP + RKR-phosphoserine-RKE (cGPK-2-derived peptide, activity of the catalytic subunit Calpha) [Zhang 2004]; ATP + RRLSSLRA -> ADP + RRL-phosphoserine-phosphoserine-LRA (S6 kinase-derived peptide, activity of the catalytic subunit Calpha) [Zhang 2004]; substrate specificity, overview [Zhang 2004]; ATP + a protein -> ADP + a phosphoprotein [Wu 2005]; ATP + kemptide -> ADP + phospho-kemptide [Ung 2006, Schauble 2007]; the catalytic subunit has a cluster of nonconserved acidic residues, Glu127, Glu170, Glu203, Glu230, and Asp241, that are crucial for substrate recognition and binding [Ung 2006]; ATP + ChChd3 -> ADP + phosphorylated ChChd3 (an endogenous mitochondrial protein) [Schauble 2007]; N6-benzyl-ATP + ChChd3 -> N6-benzyl-ADP + phosphorylated ChChd3 (cofactor of mutant M120G, poor activity with the wild-type catalytic subunit) [Schauble 2007]; N6-phenethyl-ATP + ChChd3 -> N6-phenethyl-ADP + phosphorylated ChChd3 (cofactor of mutant M120G, poor activity with the wild-type catalytic subunit) [Schauble 2007]; ATP + cAMP-responsive element binding protein -> ADP + phosphorylated cAMP-responsive element binding protein (i.e. CREB) [Ren 2006]; localized PKA activity is required for fusion of mononucleated myoblasts and plays a pivotal role in the early steps of myogenic cell fusion [Mukai 2008]; ATP + myocyte enhancer factor 2D -> ADP + phosphorylated myocyte enhancer factor 2D (myocyte enhancer factor 2D serine 121 and serine 190 are targeted by PKA) [Du 2008]
Substrates and products in Mus musculus: ATP + cAMP-responsive element-binding protein -> ADP + phosphorylated cAMP-responsive element-binding protein [Petersen 2008]; ATP + Kemptide -> ADP + Kemptide phosphate [Petersen 2008]; ATP + p270 protein -> ADP + phosphorylated p270 protein [Kaneto 2008]; the activation of protein kinase A is required for TIP39-mediated nociception [Matsumoto 2010]; ATP + Leu-Arg-Arg-Ala-Ser-Leu-Gly -> ADP + Leu-Arg-Arg-Ala-phospho-Ser-Leu-Gly (commercial artificial heptapeptide substrate kemptide) [Bastidas 2012]; ATP + SP20 peptide -> ADP + phosphorylated SP20 peptide [Bastidas 2012]; ATP + SP20 protein -> ADP + phosphorylated SP20 protein (i.e. TTYADFIASGRTGRRASIHD) [Gerlits 2014]; ATP + peptide RRYSV -> ADP + phosphorylated peptide RRYSV [Kivi 2013]
Cofactors in Mus musculus: cAMP (dependent on) [Chrivia 1988, Shuntoh 1992]; cAMP dependent on [Uhler 1986]; ATP [Constantinescu 2004, Iyer 2005, Yang 2004, Sedej 2005, Zhang 2004, Kim 2005, Ung 2006, Scholten 2007, Ren 2006, Jin 2007, Yang 2008, Mukai 2008, Du 2008, Petersen 2008, Kaneto 2008, Papa 2010, Bastidas 2012]; ATP (as MgATP2-, binding site structure) [Akamine 2003]; ATP (binding pocket and small lobe structure, binding involves D166, N171, D184, and K72) [Wu 2005]; ATP (preferred cofactor of the wild-type catalytic subunit) [Schauble 2007]; N6-benzyl-ATP (preferred co-substrate of catalytic subunit mutant M120G, but inhibitory versus kemptide, overview) [Schauble 2007]; N6-phenethyl-ATP (preferred co-substrate of catalytic subunit mutant M120G, but inhibitory versus kemptide, overview) [Schauble 2007]; cAMP (dependent) [Mukai 2008, Du 2008, Petersen 2008, Kaneto 2008]
Metals and ions in Mus musculus: Mg2+ [Constantinescu 2004, Iyer 2005, Yang 2004, Sedej 2005, Zhang 2004, Kim 2005, Ung 2006, Schauble 2007, Scholten 2007, Ren 2006, Jin 2007]; Mg2+ (as MgATP2-, binding site structure) [Akamine 2003]; Zn2+ [Zhang 2004]; Mg2+ (the Mg-positioning loop consists of residues Asp184-Phe187) [Wu 2005]; Mg2+ (required) [Bastidas 2012]; Mg2+ (highest activity in the presence of Mg2+) [Gerlits 2014]; not activated by Na+, K+, and Ca2+ [Gerlits 2014]
Activators (+) in Mus musculus: cAMP (dependent on) [Constantinescu 2004, Iyer 2005, Akamine 2003, Sedej 2005, Zhang 2004, Wu 2005]; phosphorylation of CBP by PKA type I is induced by forskolin and ethanol, inhibition of MAPK activates the PKA type I [Constantinescu 2004]; PKA is induced by oestrogen 17beta-oestradiol and forskolin [Sedej 2005]; cAMP (dependent on, structural basis of activation mechanism, binding induces conformational changes in the regulatory subunit RIalpha) [Kim 2005]; cAMP [Schauble 2007, Scholten 2007, Papa 2010]; gamma-hydroxybutyrate induces the enzyme in the hippocampus, the phosphorylation activity is increased via GABAB receptors, but a desensitization of the signaling pathway occurs after repeated administration of gamma-hydroxybutyrate, overview [Ren 2006]; transforming growth factor beta (more than 2fold increased activity after 15 min at 0.1 nM) [Yang 2008]; forskolin (0.024 mM, forskolin enhances lamellipodium formation where active PKA is accumulated) [Mukai 2008]; 8-p-chloro-phenylthio-cAMP (0.1 mM activates) [Petersen 2008]; forskolin (0.05 mM activates) [Petersen 2008]; IBMX (0.5 mM activates) [Petersen 2008]; not activated by 8-(4-chlorophenylthio)-2'-O-methyl-cAMP [Petersen 2008]; N6-benzoyl-cAMP (0.1 mM activates) [Petersen 2008]; N6-Monobutyryl-cAMP (0.1 mM activates) [Petersen 2008]; 8-bromo-cAMP [Bockus 2015]
Inhibitors (-) in Mus musculus: H-89 (inhibits autophosphorylation of the catalytic subunit C, reversible) [Iyer 2005]; IP20 (iodinated inhibitor peptide substrate) [Akamine 2003]; IP20 (inhibitory peptide TTYADFIASGRTGRRN, residues 5-24 of inhibitor PKI, inhibits the ATPase function of the enzyme) [Yang 2004]; PKI (catalytic subunit Calpha) [Zhang 2004]; pseudosubstrate peptides (IC50 values for inhibition of he regulatory subunits of PKA by endogenous inhibitors, overview) [Zhang 2004]; IP20 [Wu 2005]; IP20 (peptide RRNAI, derived from the inhibitory sequence of RIalpha comprising residues 94-98, inhibition mechanism) [Kim 2005]; molecular mechanism of enzyme inhibition by binding of catalytic and regulatory subunits via extended surface of subunit C, overview [Kim 2005]; protein kinase inhibitor PKI (binding structure, overview) [Ung 2006]; N6-benzyl-ATP (preferred co-substrate of catalytic subunit mutant M120G, but inhibitory for the mutant, not the wild-type enzyme, versus kemptide, overview) [Schauble 2007]; N6-phenethyl-ATP (preferred co-substrate of catalytic subunit mutant M120G, but inhibitory for the mutant, not the wild-type enzyme, versus kemptide, overview) [Schauble 2007]; regulatory subunit 1alpha [Schauble 2007]; H-89 (i.e. N-[2-((4-bromocinnamyl)amino)ethyl]5-isoquinolinesulfonamide, as hydrochloride) [Ren 2006]; H-89 (significant inhibition at 0.003 mM) [Yang 2008]; protein kinase A inhibitor PKI peptide (significant inhibition at 0.01 mM) [Yang 2008]; H-89 [Mukai 2008, Petersen 2008, Kaneto 2008, Matsumoto 2010]; bicarbonate (p270 phosphorylation is not observed when sperms are incubated with M2 medium that contains 4.2 mM bicarbonate) [Kaneto 2008]; stearate peptide st-Ht31 [Kaneto 2008]; KT-5720 (specific inhibitor) [Matsumoto 2010]; H89 (a permeant inhibitor of PKA) [Papa 2010]; PKI [Gerlits 2014]; myr-PKI(14-22) (reversible inhibitor) [Coover 2016]; rhodamine B-PKI(14-22)-GFMK (potent, competitive, irreversible inhibitor, 97% inhibition at 0.001 mM) [Coover 2016]; PKI(5-24) [Kivi 2013, Kivi 2014]
IC50 in Mus musculus: 0.0000118 mM for rhodamine B-PKI(14-22)-GFMK (pH and temperature not specified in the publication) [Coover 2016]; 0.0000479 mM for myr-PKI(14-22) (pH and temperature not specified in the publication) [Coover 2016]
KM in Mus musculus: kinetics for catalytic subunit Cgamma [Zhang 2004]; 0.038 mM for Kemptide (pH 7.0, 30°C, recombinant catalytic subunit Calpha) [Zhang 2004]; 0.05 mM for RFARKGSLREKNV (pH 7.0, 30°C, recombinant catalytic subunit Calpha) [Zhang 2004]; 0.293 mM for RKRSRAE (pH 7.0, 30°C, recombinant catalytic subunit Calpha) [Zhang 2004]; 0.338 mM for RRLSSLRA (pH 7.0, 30°C, recombinant catalytic subunit Calpha) [Zhang 2004]; 0.5 mM for RKRSRKE (pH 7.0, 30°C, recombinant catalytic subunit Calpha) [Zhang 2004]; 0.0011 mM for N6-benzyl-ATP (pH 7.0, 37°C, recombinant mutant M120G catalytic subunit) [Schauble 2007]; 0.0015 mM for N6-phenethyl-ATP (pH 7.0, 37°C, recombinant mutant M120G catalytic subunit) [Schauble 2007]; 0.0174 mM for ATP (pH 7.0, 37°C, recombinant wild-type catalytic subunit) [Schauble 2007]; 0.0305 mM for ATP (pH 7.0, 37°C, recombinant mutant M120G catalytic subunit) [Schauble 2007]; 0.1 mM for N6-benzyl-ATP (above, pH 7.0, 37°C, recombinant wild-type catalytic subunit) [Schauble 2007]; 0.019 mM for ATP (pH 7.0, temperature not specified in the publication, wild-type enzyme) [Bastidas 2012]; 0.023 mM for Leu-Arg-Arg-Ala-Ser-Leu-Gly (pH 7.0, temperature not specified in the publication, myristoylated wild-type enzyme) [Bastidas 2012]; 0.023 mM for ATP (pH 7.0, temperature not specified in the publication, myristoylated wild-type enzyme and enzyme mutant K7C) [Bastidas 2012]; 0.027 mM for Leu-Arg-Arg-Ala-Ser-Leu-Gly (pH 7.0, temperature not specified in the publication, enzyme mutant K7C) [Bastidas 2012]; 0.029 mM for Leu-Arg-Arg-Ala-Ser-Leu-Gly (pH 7.0, temperature not specified in the publication, wild-type enzyme) [Bastidas 2012]; 0.032 mM for ATP (pH 7.0, temperature not specified in the publication, myristoylated enzyme mutant K7C) [Bastidas 2012]; 0.043 mM for Leu-Arg-Arg-Ala-Ser-Leu-Gly (pH 7.0, temperature not specified in the publication, myristoylated enzyme mutant K7C) [Bastidas 2012]; 0.027 mM for peptide RRYSV (wild type enzyme, at pH 7.0 and 25°C) [Kivi 2013]; 0.029 mM for peptide RRYSV (mutant enzyme N326C, at pH 7.0 and 25°C) [Kivi 2013]
kcat in Mus musculus: 0.12 s-1 for N6-phenethyl-ATP (pH 7.0, 37°C, recombinant mutant M120G catalytic subunit) [Schauble 2007]; 0.5 s-1 for N6-benzyl-ATP (pH 7.0, 37°C, recombinant mutant M120G catalytic subunit) [Schauble 2007]; 10.6 s-1 for ATP (pH 7.0, 37°C, recombinant mutant M120G catalytic subunit) [Schauble 2007]; 19.6 s-1 for ATP (pH 7.0, 37°C, recombinant wild-type catalytic subunit) [Schauble 2007]; 18 s-1 for Leu-Arg-Arg-Ala-Ser-Leu-Gly (pH 7.0, temperature not specified in the publication, myristoylated wild-type enzyme and enzyme mutant K7C) [Bastidas 2012]; 19 s-1 for Leu-Arg-Arg-Ala-Ser-Leu-Gly (pH 7.0, temperature not specified in the publication, wild-type enzyme) [Bastidas 2012]; 29 s-1 for Leu-Arg-Arg-Ala-Ser-Leu-Gly (pH 7.0, temperature not specified in the publication, myristoylated enzyme mutant K7C) [Bastidas 2012]
Specific activity in Mus musculus: measurement of cytosolic Ca2+ concentrations [Sedej 2005]; 5.3 µmol/min/mg (purified recombinant catalytic subunit Calpha) [Zhang 2004]
Function in Mus musculus: malfunction (protein kinase A Calpha and Cbeta ablation both results in a 50% reduction in PKA-specific kinase activity and the level of PKA type I but not PKA type II, PKA subunit Calpha but not Cbeta ablation augments expression of the activation marker CD69 on lymphocytes) [Funderud 2009]; physiological function (protein kinase A Calpha is required for normal immune cell reactivity) [Funderud 2009]; malfunction (enzyme-deficient cells show a higher glutathione reductase expression level and are less sensitive to cell killing and generation of malondialdehyde than are wild-type cells incubated with H2O2) [Guo 2012]; analysis of proteomic differences between wild-type and enzyme-deficient S-49 cells, overview. Identification of cAMP/PKA-regulated protein expressions [Guo 2012]; metabolism (CREB phosphorylation, by PKA and/or CaMKs, activates at nuclear and mitochondrial level a transcriptional regulatory cascade which promotes the concerted expression of nuclear and mitochondrial encoded subunits of complex I and other respiratory chain proteins. The post-translational cAMP/PKA stimulation of the catalytic activity of complex I, is evidently associated with stimulation of protein biosynthesis, which characterizes the G1 phase of the cell cycle, in which fibroblasts are re-introduced from the G0 phase by serum supplementation) [Papa 2010]; physiological function (the cAMP-dependent protein kinase, PKA, and the transcription factor CREB play a critical role in the biosynthesis of complex I subunits, and PKA also regulates post-translational processing and expression of complex I subunits in mammalian cells, it promotes the activity of complex I and lowers reactive oxygen species level in mammalian cell cultures, overview. cAMP-dependent phosphorylation of the NDUFS4 subunit of the complex promotes the import in mitochondria of this nuclear encoded protein) [Papa 2010]; metabolism (the catalytic subunit of cAMP-dependent protein kinase is a major target of cAMP signaling, and its regulation is of fundamental importance to biological processes) [Bastidas 2012]; malfunction (enzyme inhibition leads to hypersprouting as a result of an increased number of tip cells) [Nedvetsky 2016]; physiological function (endothelial cAMP-dependent protein kinase A activity is essential for vascular development, specifically regulating the transition from sprouting to stabilization of nascent vessels. The4 enzyme regulates angiogenesis by modulating tip cell behavior in a Notch-independent manner) [Nedvetsky 2016]
Function in Mus musculus: evolution (exploration and elucidation of the evolution of the alternative 5' exons and the splicing pattern giving rise to the numerous PKA catalytic subunit isoforms. Alignment of the segments encoded by Calpha1- and Cbeta1-specific 5'exons) [Soberg 2017]
Expression in Mus musculus: down-regulated (enzyme activity is impaired in diabetes) [Bockus 2015]
Localisation in Mus musculus: cytoplasm (activated type I PKA is not translocated to the nucleus) [Constantinescu 2004]; nucleus (activated type II PKA is translocated to the nucleus) [Constantinescu 2004]; cytosol [Sedej 2005, Ren 2006, Papa 2010]; mitochondrion [Schauble 2007, Papa 2010]; individually phosphorylated PKA-R isozymes are differentially targeted to distinct cellular compartments by AKAP-isozymes [Scholten 2007]; lamellipodium [Mukai 2008]; cytoplasm [Bockus 2015]
Source tissue in Mus musculus: C alpha mRNA is widespread and highly expressed in brain, heart, adrenal gland, testis, lung, kidney, spleen and liver, whereas the C beta mRNA is unevenly expressed in the brain and adrenal gland and in much lesser amounts in other tissues [Shuntoh 1992]; NG-108-15 cell (neuroblastoma x glioma hybrid cell) [Constantinescu 2004]; melanotroph [Sedej 2005]; pituitary gland [Sedej 2005]; brain [Schauble 2007, Ren 2006]; heart [Scholten 2007]; heart ventricle (isozyme distribution) [Scholten 2007]; hippocampus [Ren 2006]; pancreatic acinar cell [Yang 2008]; COM-3 cell [Mukai 2008]; myoblast [Mukai 2008, Du 2008]; myoblast cell line [Mukai 2008]; 3T3-L1 cell [Petersen 2008]; adipocyte [Petersen 2008]; sperm [Kaneto 2008]; lymphocyte [Funderud 2009]; S-49 cell [Guo 2012]; T-cell lymphoma cell [Guo 2012]; C2C12 cell [Papa 2010]; fibroblast [Papa 2010]; NIH-3T3 cell [Papa 2010]; embryo [Nedvetsky 2016]; endothelium [Nedvetsky 2016]; cardiomyocyte [Bockus 2015]
Post-translational modification in Mus musculus: phosphoprotein (phosphorylation at T197 by exogenous kinase PDK-I, the enzyme performs autophosphorylation at K72, S338 and T197, the latter is phosphorylated first and required for activity, phosphorylation of the other 2 positions take place only if T197 is already phosphorylated, mechanism) [Iyer 2005]; phosphoprotein (the enzyme autophosphorylates at Ser10, Thr197, and Ser338 of catalytic subunit PKA Calpha) [Akamine 2003]; phosphoprotein (the enzyme can be phosphorylated at Thr197, Ser338, Ser10, and Ser139, the phosphorylation status of the enzyme varies, and is chronically reduced in enzyme mutant E230Q) [Wu 2005]; phosphoprotein (the catalytically active subunit mutant M120G is phosphorylated on Thr197 and Ser338) [Schauble 2007]; phosphoprotein (analysis of in vivo phosphorylation sites on PKA-R reveals the presence of several differentially phosphorylated PKA-R isoforms, using semiquantitative mass spectrometry, overview) [Scholten 2007]; lipoprotein (irreversible covalent N-myristylation of PKA or occupancy of the myristyl binding pocket may serve as a site for allosteric regulation in the catalytic C-subunit. And N-myristylation enhances the thermal stability of the enzyme, the myristylated C-subunit has a higher affinity for membranes alone. PKA cannot be myristylated if Asn2 is mutated to Asp) [Bastidas 2012]; the C-subunit of PKA may be regulated by irreversible deamidation of Asn2. With PKA that is purified from tissues, irreversible deamidation of Asn2 to Asp or isoAsp occurs in about 1/3 of the total C-subunit protein. Also, the deamidated form of the protein has a higher cytosolic-to-nuclear ratio than the non-deamidated protein [Bastidas 2012]; phosphoprotein (phosphorylation on Ser10, Ser139, Thr197, and Ser338) [Bastidas 2012]; phosphoprotein (phosphorylation sites of the most abundant PKA C-subunit proteoform are characterized simultaneously using tandem MS methods. Four sites are unambiguously identified as Ser10, Ser11, Ser18, and Ser30 and the remaining phosphorylation sites are localized to Ser2/Ser3, Ser358/Thr368, and Thr[215-224]Tyr in the PKA C-subunit sequence with a 20mer 6xHis-tag added at the N-terminus. Four of these seven phosphorylation sites are located at the 6xHis-tag) [Wu 2019]
Variants in Mus musculus: K72A (site-directed mutagenesis, inactive unphosphorylated mutant) [Iyer 2005]; K72H (site-directed mutagenesis, inactive unphosphorylated mutant) [Iyer 2005]; K72M (site-directed mutagenesis, inactive unphosphorylated mutant) [Iyer 2005]; K72R (site-directed mutagenesis, inactive unphosphorylated mutant) [Iyer 2005]; S338A (site-directed mutagenesis, mutant is phosphorylated at T197, reduced activity compared to the wild-type enzyme) [Iyer 2005]; T197A (site-directed mutagenesis, mutant is not phosphorylated, inactive mutant) [Iyer 2005]; Y204A (site-directed mutagenesis, mutation in the catalytic subunit, reduced catalytic efficiency compared to the wild-type enzyme) [Yang 2004]; E230Q (site-directed mutagenesis, mutation of an acidic residue from the cluster around the active site of the catalytic subunit C, E230 forms the salt bridge required for interaction with the substrate, mutant shows decreased substrate recognition, phosphorylation degree, and activity compared to the wild-type subunit C, mutant has an open conformation and does not bind ligands like MgATP2- or IP20 inhibitor) [Wu 2005]; E230Q (site-directed mutagenesis of the catalytic subunit, the mutation affects the local structure of the the F-to-G helix loop and asp241, and the binding of protein kinase inhibitor PKI, the mutant protein can only be crystallizes as apoenzyme) [Ung 2006]; M120G (site-directed mutagenesis in the ATP-binding pocket of the catalytic subunit, engineering of the PKA catalytic subunit to accept bulky N6-substituted ATP analogs, using a chemical genetics approach initially pioneered with v-Src, overview, N6(benzyl)-ATP and N6(phenethyl)-ATP are the prefrred cofactors of the mutant) [Schauble 2007]; K7C (site-directed mutagenesis, the mutant exhibits altered kinetics in a myristylated state compared to the wild-type enzyme) [Bastidas 2012]; N2D (site-directed mutagenesis, the mutant cannot be myristoylated at Asn2) [Bastidas 2012]; C199A (inactive) [Coover 2016]; N326C (the mutant shows increased Km values compared to the wild type enzyme) [Kivi 2013]; Y204A (the mutation desynchronizes the opening and closing of the active cleft without changing the enzyme's structure, rendering it catalytically inefficient) [Srivastava 2014]
Subunits in Mus musculus: x * 40800, recombinant catalytic subunit PKA Calpha, SDS-PAGE [Akamine 2003]; apoenzyme structure analysis, hydrophobic core network, overview [Akamine 2003]; monomer (1 * 42000, isolated recombinant catalytic subunit Calpha from Escherichia coli, SDS-PAGE) [Zhang 2004]; determination of Stoke's radius of purified recombinant catalytic subunit Calpha [Zhang 2004]; structure of subunit C, subunit R, the cAMP binding site, and the activation loop, interaction sites, overview [Kim 2005]; the catalytic subunit has a cluster of nonconserved acidic residues, Glu127, Glu170, Glu203, Glu230, and Asp241, that are crucial for substrate recognition and binding, protein dynamics of the catalytic C-subunit, overview [Ung 2006]; identification of protein kinase A regulatory isoforms and of 11 different A-kinase anchoring proteins, AKAPs, in ventricular tissue, overview [Scholten 2007]; heterotetramer (the inactive enzyme is composed of two catalytic and two regulatory subunits) [Du 2008]
Molecular weight in Mus musculus: 40800 Da (x * 40800, recombinant catalytic subunit PKA Calpha, SDS-PAGE) [Akamine 2003]; 42000 Da (1 * 42000, isolated recombinant catalytic subunit Calpha from Escherichia coli, SDS-PAGE) [Zhang 2004]
pH optimum in Mus musculus: 7 (assay at) [Constantinescu 2004, Zhang 2004, Schauble 2007, Bastidas 2012]; 7.5 (assay at) [Ren 2006]
Temperature optimum in Mus musculus: 30 °C (assay at) [Constantinescu 2004, Iyer 2005, Zhang 2004]; 37 °C (assay at) [Schauble 2007]
Crystal structure in Mus musculus: purified recombinant catalytic apo-subunit apo-PKA Calpha phosphorylated at Ser10, Thr197, and Ser338, hanging drop vapour diffusion method, 4°C, 0.02 ml of 7.5 mg/ml protein in solution 0.1 mM bicine buffer, pH 8.0, 150 mM ammonium acetate, 10 mM 2-mercaptoethanol, and 3% 2-methyl-2,4-pentanediol versus 1 ml reservoir solution containing 0.1 mM Tris-HCl, pH 7.5, and 10-20% v/v 2-methyl-2,4-pentanediol, temperature-sensitive crystals need 6 months to 1 year to grow, cryoprotection by a gradient of 2-methyl-2,4-pentanediol, X-ray diffraction structure determination and analysis at 2.9 A resolution, molecular replacement [Akamine 2003]; purified recombinant wild-type and mutant PKA catalytic subunits, 0.002 ml 5 mg/ml protein in 50 mM bicine, pH 8.0, 200 mM ammonium acetate, 2 mM DTT, MgCl2, ATP, and IP20, is mixed with 0.001 ml well solution containing 8-12% v/v 2-methyl-2,4-pentanediol and 10 mM DTT, addition of 7% v/v methanol before sealing, X-ray diffraction structure determination and analysis at 1.26 A resolution, modeling [Yang 2004]; purified recombinant catalytic subunit C mutant E230Q in ternary complex with ATP, Mg2+, and IP20, hanging drop vapour diffusion method, protein solution versus reservoir solution containing 0.1 M bicine, pH 8.0, 13% 2-methyl-2,4-pentanediol, and 11% methanol, 4°C, cryoprotection by 15% glycerol, X-ray diffraction structure determination and analysis at 2.8 A resolution [Wu 2005]; complex between the catalytic subunit and a deletion mutant regulatory subunit RIalpha comprising residues 91-244, structure determination and analysis [Kim 2005]; crystallization of the muatnt E230Q with MgATP2- and protein kinase inhibitor is only possible as apoenzyme, analysis of the mechanism preventing ternary complex formation by relaxed-complex method [Ung 2006]; modification and computational analysis of the crystal structure of catalytic subunit in complex with two Mg2+ and a phosphorylated substrate peptide, molecular dynamics simulation overview [Jin 2007]; purified myristylated wild-type PKA and a K7C mutant as binary complex with bound substrate SP20 peptide and as ternary complex with bound substrate SP20 peptide and adenosine-5'-(beta,gamma-imido)triphosphate, hanging drop vapor diffusion method, 8-10 mg/ml protein in 50 mM N,N-bis(2-hydroxyethyl)glycine, 150 mM ammonium acetate, and 10 mM DTT, pH 8.0, is combined in 1:10:20:5 molar ratio of protein:AMP-PNP:Mg2+:SP20 for the ternary complex or 1:5 protein:SP20 for the binary complex, screening and method optimization, mixing of equal volumes of protein and well solution, the latter containing 2-18% 2-methyl-2,4-pentanediol, and mother liquor or buffers ranging from pH 5.35 to pH 8.5, 100 mM 2-[bis(2-hydroxyethyl)amino]-2-(hydroxymethyl) propane-1,3-diol, pH 6.5, and 9% MeOH, 8-10 weeks, 4°C, X-ray diffraction structure determination and analysis at 1.35-2.0 A resolution, modeling [Bastidas 2012]

References:
[Boeckmann 2003] Boeckmann, B.; Bairoch, A.; Apweiler, R.; Blatter, M.C.; Estreicher, A.; Gasteiger, E.; Martin M.J.; Michoud, K.; O'Donovan, C.; Phan, I.; Pilbout, S.; Schneider, M. The SWISS-PROT protein knowledgebase and its supplement TrEMBL (2003), Nucleic Acids Res., 31, 365-370.
[Chrivia 1988] Chrivia, J.C.; Uhler, M.D.; McKnight, G.S. Characterization of genomic clones coding for the C alpha and C beta subunits of mouse cAMP-dependent protein kinase (1988), J. Biol. Chem., 263, 5739-5744.
[Howard 1991] Howard, P.; Day, K.H.; Kim, K.E.; Richardson, J.; Thomas, J.; Abraham, I.; Fleischmann, R.D.; Gottesman, M.M.; Maurer, R.A. Decreased catalytic subunit mRNA levels and altered catalytic subunit mRNA structure in a cAMP-resistant Chinese hamster ovary cell line (1991), J. Biol. Chem., 266, 10189-10195.
[Shuntoh 1992] Shuntoh, H.; Sakamoto, N.; Matsuyama, S.; Saitoh, M.; Tanaka, C. Molecular structure of the C beta catalytic subunit of rat cAMP-dependent protein kinase and differential expression of C alpha and C beta isoforms in rat tissues and cultured cells (1992), Biochim. Biophys. Acta, 1131, 175-180.
[Uhler 1986] Uhler, M.D.; Chrivia, J.C.; McKnight, G.S. Evidence for a second isoform of the catalytic subunit of cAMP-dependent protein kinase (1986), J. Biol. Chem., 261, 15360-15363.
[Constantinescu 2004] Constantinescu, A.; Wu, M.; Asher, O.; Diamond, I. cAMP-dependent protein kinase type I regulates ethanol-induced cAMP response element-mediated gene expression via activation of CREB-binding protein and inhibition of MAPK (2004), J. Biol. Chem., 279, 43321-43329.
[Iyer 2005] Iyer, G.H.; Moore, M.J.; Taylor, S.S. Consequences of lysine 72 mutation on the phosphorylation and activation state of cAMP-dependent kinase (2005), J. Biol. Chem., 280, 8800-8807.
[Akamine 2003] Akamine, P.; Madhusudan; Wu, J.; Xuong, N.H.; Ten Eyck, L.F.; Taylor, S.S. Dynamic features of cAMP-dependent protein kinase revealed by apoenzyme crystal structure (2003), J. Mol. Biol., 327, 159-171.
[Yang 2004] Yang, J.; Ten Eyck, L.F.; Xuong, N.H.; Taylor, S.S. Crystal structure of a cAMP-dependent protein kinase mutant at 1.26A: new insights into the catalytic mechanism (2004), J. Mol. Biol., 336, 473-487.
[Sedej 2005] Sedej, S.; Rose, T.; Rupnik, M. cAMP increases Ca2+-dependent exocytosis through both PKA and Epac2 in mouse melanotrophs from pituitary tissue slices (2005), J. Physiol., 567, 799-813.
[Zhang 2004] Zhang, W.; Morris, G.Z.; Beebe, S.J. Characterization of the cAMP-dependent protein kinase catalytic subunit Cgamma expressed and purified from sf9 cells (2004), Protein Expr. Purif., 35, 156-169.
[Wu 2005] Wu, J.; Yang, J.; Kannan, N.; Madhusudan; Xuong, N.H.; Ten Eyck, L.F.; Taylor, S.S. Crystal structure of the E230Q mutant of cAMP-dependent protein kinase reveals an unexpected apoenzyme conformation and an extended N-terminal A helix (2005), Protein Sci., 14, 2871-2879.
[Kim 2005] Kim, C.; Xuong, N.H.; Taylor, S.S. Crystal structure of a complex between the catalytic and regulatory (RIalpha) subunits of PKA (2005), Science, 307, 690-696.
[Ung 2006] Ung, M.; Lu, B.; McCammon, J.A. E230Q mutation of the catalytic subunit of cAMP-dependent protein kinase affects local structure and the binding of peptide inhibitor (2006), Biopolymers, 81, 428-439.
[Schauble 2007] Schauble, S.; King, C.C.; Darshi, M.; Koller, A.; Shah, K.; Taylor, S.S. Identification of ChChd3 as a novel substrate of the cAMP-dependent protein kinase (PKA) using an analog-sensitive catalytic subunit (2007), J. Biol. Chem., 282, 14952-14959.
[Scholten 2007] Scholten, A.; van Veen, T.A.; Vos, M.A.; Heck, A.J. Diversity of cAMP-dependent protein kinase isoforms and their anchoring proteins in mouse ventricular tissue (2007), J. Proteome Res., 6, 1705-1717.
[Ren 2006] Ren, X.; Mody, I. gamma-Hydroxybutyrate induces cyclic AMP-responsive element-binding protein phosphorylation in mouse hippocampus: An involvement of GABAB receptors and cAMP-dependent protein kinase activation (2006), Neuroscience, 141, 269-275.
[Jin 2007] Jin, H.; Wu, T.; Jiang, Y.; Zou, J.; Zhuang, S.; Mao, X.; Yu, Q. Role of phosphorylated Thr-197 in the catalytic subunit of cAMP-dependent protein kinase (2007), Theochem, 805, 9-15.
[Yang 2008] Yang, H.; Lee, C.J.; Zhang, L.; Sans, M.D.; Simeone, D.M. Regulation of transforming growth factor beta-induced responses by protein kinase A in pancreatic acinar cells (2008), Am. J. Physiol. Gastrointest. Liver Physiol., 295, G170-G178.
[Mukai 2008] Mukai, A.; Hashimoto, N. Localized cyclic AMP-dependent protein kinase activity is required for myogenic cell fusion (2008), Exp. Cell Res., 314, 387-397.
[Du 2008] Du, M.; Perry, R.L.; Nowacki, N.B.; Gordon, J.W.; Salma, J.; Zhao, J.; Aziz, A.; Chan, J.; Siu, K.W.; McDermott, J.C. Protein kinase A represses skeletal myogenesis by targeting myocyte enhancer factor 2D (2008), Mol. Cell. Biol., 28, 2952-2970.
[Petersen 2008] Petersen, R.K.; Madsen, L.; Pedersen, L.M.; Hallenborg, P.; Hagland, H.; Viste, K.; Doskeland, S.O.; Kristiansen, K. Cyclic AMP (cAMP)-mediated stimulation of adipocyte differentiation requires the synergistic action of Epac- and cAMP-dependent protein kinase-dependent processes (2008), Mol. Cell. Biol., 28, 3804-3816.
[Kaneto 2008] Kaneto, M.; Krisfalusi, M.; Eddy, E.M.; OBrien, D.A.; Miki, K. Bicarbonate-induced phosphorylation of p270 protein in mouse sperm by cAMP-dependent protein kinase (2008), Mol. Reprod. Dev., 75, 1045-1053.
[Funderud 2009] Funderud, A.; Aas-Hanssen, K.; Aksaas, A.K.; Hafte, T.T.; Corthay, A.; Munthe, L.A.; Orstavik, S.; Skalhegg, B.S. Isoform-specific regulation of immune cell reactivity by the catalytic subunit of protein kinase A (PKA) (2009), Cell. Signal., 21, 274-281.
[Matsumoto 2010] Matsumoto, M.; Kondo, S.; Usdin, T.B.; Ueda, H. Parathyroid hormone 2 receptor is a functional marker of nociceptive myelinated fibers responsible for neuropathic pain (2010), J. Neurochem., 112, 521-530.
[Guo 2012] Guo, Y.; Wilderman, A.; Zhang, L.; Taylor, S.S.; Insel, P.A. Quantitative proteomics analysis of the cAMP/protein kinase A signaling pathway (2012), Biochemistry, 51, 9323-9332.
[Papa 2010] Papa, S.; Scacco, S.; De Rasmo, D.; Signorile, A.; Papa, F.; Panelli, D.; Nicastro, A.; Scaringi, R.; Santeramo, A.; Roca, E.; Trentadue, R.; Larizza, M. cAMP-dependent protein kinase regulates post-translational processing and expression of complex I subunits in mammalian cells (2010), Biochim. Biophys. Acta, 1797, 649-658.
[Bastidas 2012] Bastidas, A.C.; Deal, M.S.; Steichen, J.M.; Keshwani, M.M.; Guo, Y.; Taylor, S.S. Role of N-terminal myristylation in the structure and regulation of cAMP-dependent protein kinase (2012), J. Mol. Biol., 422, 215-229.
[Gerlits 2014] Gerlits, O.; Das, A.; Keshwani, M.M.; Taylor, S.; Waltman, M.J.; Langan, P.; Heller, W.T.; Kovalevsky, A. Metal-free cAMP-dependent protein kinase can catalyze phosphoryl transfer (2014), Biochemistry, 53, 3179-3186.
[Nedvetsky 2016] Nedvetsky, P.I.; Zhao, X.; Mathivet, T.; Aspalter, I.M.; Stanchi, F.; Metzger, R.J.; Mostov, K.E.; Gerhardt, H. cAMP-dependent protein kinase A (PKA) regulates angiogenesis by modulating tip cell behavior in a Notch-independent manner (2016), Development, 143, 3582-3590.
[Bockus 2015] Bockus, L.B.; Humphries, K.M. cAMP-dependent protein kinase (PKA) signaling is impaired in the diabetic heart (2015), J. Biol. Chem., 290, 29250-29258.
[Coover 2016] Coover, R.A.; Luzi, N.M.; Korwar, S.; Casile, M.E.; Lyons, C.E.; Peterson, D.L.; Ellis, K.C. Design, synthesis, and in vitro evaluation of a fluorescently labeled irreversible inhibitor of the catalytic subunit of cAMP-dependent protein kinase (PKACalpha) (2016), Org. Biomol. Chem., 14, 4576-4581.
[Kivi 2013] Kivi, R.; Loog, M.; Jemth, P.; Jaerv, J. Kinetics of acrylodan-labelled cAMP-dependent protein kinase catalytic subunit denaturation (2013), Protein J., 32, 519-525.
[Kivi 2014] Kivi, R.; Jemth, P.; Jaerv, J. Thermodynamic aspects of cAMP dependent protein kinase catalytic subunit allostery (2014), Protein J., 33, 386-393.
[Srivastava 2014] Srivastava, A.K.; McDonald, L.R.; Cembran, A.; Kim, J.; Masterson, L.R.; McClendon, C.L.; Taylor, S.S.; Veglia, G. Synchronous opening and closing motions are essential for cAMP-dependent protein kinase A signaling (2014), Structure, 22, 1735-1743.
[Wu 2019] Wu, Z.; Jin, Y.; Chen, B.; Gugger, M.K.; Wilkinson-Johnson, C.L.; Tiambeng, T.N.; Jin, S.; Ge, Y. Comprehensive characterization of the recombinant catalytic subunit of cAMP-dependent protein kinase by top-down mass spectrometry (2019), J. Am. Soc. Mass Spectrom., 30, 2561-2570 .
[Soberg 2017] Soberg, K.; Moen, L.V.; Skalhegg, B.S.; Laerdahl, J.K. Evolution of the cAMP-dependent protein kinase (PKA) catalytic subunit isoforms (2017), PLoS ONE, 12, e0181091 .